Organism: Homo sapiens

Regulation collected from pathway and interaction resources:
SST (Somatostatin) activates [this gene product] [CellChatDB, CellPhoneDB, CellTalkDB, Fantom5, Guide2Pharma, HINT, HPMR, HPRD, Ramilowski2015, SIGNOR, STRING, Wang, connectomeDB2020, iTALK, scConnect; PMID 9784130, 10598788, 11520208, 15333679, 7988476, 8100352, 8769372, 9600011, 9650799, 9724791, 35739238, 10433861]
CORT (Cortistatin) activates [this gene product] [CellChatDB, CellPhoneDB, CellTalkDB, Fantom5, Guide2Pharma, HPMR, HPRD, Ramilowski2015, SIGNOR, STRING, Wang, connectomeDB2020, iTALK, scConnect; PMID 10598788, 11011067, 9125122, 9205124, 9650799]

Intercellular roles and location: cell surface, extracellular, plasma membrane, plasma membrane transmembrane, receptor, transmembrane

Target: SSTR4
Identifier: P31391
Protein name: Somatostatin receptor type 4